Dinoprost
Homo sapiens, Comparative Toxicogenomics Database, MeSH D015237

Dinoprost results in decreased activity of protein:
- HSD11B2 (PMID 10377029)

Dinoprost results in decreased expression of protein:
- TIMP1 (PMID 11719597)

Interactions in context:
- AKR1C2 protein results in increased metabolism of Dinoprost (PMID 8573067)
- [AKR1C3 protein results in increased reduction of Prostaglandin D2] which results in increased chemical synthesis of Dinoprost (PMID 20036328)
- Medroxyprogesterone Acetate inhibits the reaction [[AKR1C3 protein results in increased metabolism of Prostaglandin D2] which results in increased abundance of Dinoprost] (PMID 19997560)
- [Medroxyprogesterone Acetate inhibits the reaction [[AKR1C3 protein results in increased metabolism of Prostaglandin D2] which results in increased abundance of Dinoprost]] which results in increased abundance of 15-deoxy-delta(12,14)-prostaglandin J2 (PMID 19997560)
- ATP2B4 protein results in increased susceptibility to Dinoprost (PMID 12933703)
- CES1 protein results in increased hydrolysis of Dinoprost (PMID 21049984)
- CES2 protein results in increased hydrolysis of Dinoprost (PMID 21049984)
- CGB3 protein results in increased chemical synthesis of Dinoprost (PMID 18555068)
- Indomethacin inhibits the reaction [CGB3 protein results in increased chemical synthesis of Dinoprost] (PMID 18555068)
- [N-(2-cyclohexyloxy-4-nitrophenyl)methanesulfonamide results in decreased activity of PTGS2 protein] inhibits the reaction [CGB3 protein results in increased chemical synthesis of Dinoprost] (PMID 18555068)
- IL10 protein inhibits the reaction [IL1B protein results in increased abundance of Dinoprost] (PMID 12548226)
- IL10 protein results in increased abundance of Dinoprost (PMID 12548226)
- IL1A protein results in increased abundance of Dinoprost (PMID 21513769)
- Dexamethasone inhibits the reaction [IL1B protein results in increased abundance of Dinoprost] (PMID 12548226, 16354411)
- IL1B protein results in increased abundance of Dinoprost (PMID 12548226)
- licochalcone A inhibits the reaction [IL1B protein results in increased abundance of Dinoprost] (PMID 16354411)
- N-(2-cyclohexyloxy-4-nitrophenyl)methanesulfonamide inhibits the reaction [IL1B protein results in increased abundance of Dinoprost] (PMID 16354411)
- IL4 protein results in increased secretion of Dinoprost (PMID 23688403)
- [Poly I-C co-treated with IL4 protein] results in increased secretion of Dinoprost (PMID 23688403)
- LYPLA2 protein results in increased hydrolysis of Dinoprost analog (PMID 25301951)
- Dinoprost results in increased expression of and results in increased activity of MMP2 protein (PMID 11719597)
- Dinoprost results in increased expression of and results in increased activity of MMP9 protein (PMID 11719597)
- Dinoprost binds to and results in increased activity of PTGDR protein (PMID 27636113, 9579725)
- Dinoprost inhibits the reaction [Prostaglandin D2 binds to PTGDR protein] (PMID 9579725)
- Dinoprost binds to and results in increased activity of PTGER2 protein (PMID 27636113)
- [Linoleic Acids, Conjugated results in increased expression of PTGS2 protein] which results in increased chemical synthesis of Dinoprost (PMID 18776171)
- [Lipopolysaccharides results in increased expression of PTGS2 mRNA] which results in increased chemical synthesis of Dinoprost (PMID 20844277)
- Resveratrol inhibits the reaction [[Linoleic Acids, Conjugated results in increased expression of PTGS2 protein] which results in increased chemical synthesis of Dinoprost] (PMID 18776171)
- Resveratrol inhibits the reaction [[Lipopolysaccharides results in increased expression of PTGS2 mRNA] which results in increased chemical synthesis of Dinoprost] (PMID 20844277)
- SIRT1 protein promotes the reaction [Resveratrol inhibits the reaction [[Lipopolysaccharides results in increased expression of PTGS2 mRNA] which results in increased chemical synthesis of Dinoprost]] (PMID 20844277)
- SLC22A7 protein results in increased uptake of Dinoprost (PMID 15901346)
- TNF protein results in increased abundance of Dinoprost (PMID 1993070)

Effects on cell and tissue processes:
- Dinoprost inhibits the reaction [Celecoxib results in increased apoptotic process], in Breast, Cell Line, Tumor (PMID 17612393)
- Dinoprost binds to and results in increased cAMP biosynthetic process, in HEK293 Cells (PMID 9579725)
- [Dinoprost results in increased activity of PTGDR protein] which results in increased cAMP biosynthetic process, in HEK293 Cells (PMID 27636113)
- [Dinoprost results in increased activity of PTGER2 protein] which results in increased cAMP biosynthetic process, in HEK293 Cells (PMID 27636113)
- Dinoprost inhibits the reaction [Indomethacin promotes the reaction [TNF protein results in increased cell population proliferation]], in Fibroblasts, Cell Line (PMID 1993070)
- [Dinoprost results in increased activity of PTGDR protein] promotes the reaction [CTNNB1 protein results in increased positive regulation of DNA-binding transcription factor activity], in HEK293 Cells (PMID 27636113)
- [Dinoprost results in increased activity of PTGER2 protein] promotes the reaction [CTNNB1 protein results in increased positive regulation of DNA-binding transcription factor activity], in HEK293 Cells (PMID 27636113)
- [amorolfine results in increased positive regulation of prostaglandin secretion] which results in increased secretion of Dinoprost, in Foreskin, Keratinocytes, Cells, Cultured (PMID 23688403, 24471457)
- [butenafine results in increased positive regulation of prostaglandin secretion] which results in increased secretion of Dinoprost, in Foreskin, Keratinocytes, Cells, Cultured (PMID 23688403, 24471457)
- [Itraconazole results in increased positive regulation of prostaglandin secretion] which results in increased secretion of Dinoprost, in Foreskin, Keratinocytes, Cells, Cultured (PMID 23688403, 24471457)
- [Ketoconazole results in increased positive regulation of prostaglandin secretion] which results in increased secretion of Dinoprost, in Foreskin, Keratinocytes, Cells, Cultured (PMID 23688403, 24471457)
- [luliconazole results in increased positive regulation of prostaglandin secretion] which results in increased secretion of Dinoprost, in Foreskin, Keratinocytes, Cells, Cultured (PMID 23688403, 24471457)
- [Terbinafine results in increased positive regulation of prostaglandin secretion] which results in increased secretion of Dinoprost, in Foreskin, Keratinocytes, Cells, Cultured (PMID 23688403, 24471457)
- [Ribavirin affects prostaglandin metabolic process] which results in increased abundance of Dinoprost, in Lung, Cell Line, Tumor (PMID 36529159)
- [shuanghuang shengbai affects prostaglandin metabolic process] which affects the abundance of Dinoprost, in Lung, Cell Line, Tumor (PMID 36933457)
- Amiodarone inhibits the reaction [Dinoprost results in increased vasoconstriction], in Hand, Veins (PMID 9757154)
- Dinoprost results in increased vasoconstriction, in Hand, Veins (PMID 9757154)
- Dinoprost results in increased vasoconstriction, in Radial Artery (PMID 14688690)
- [Verapamil co-treated with Nitroglycerin] inhibits the reaction [Dinoprost results in increased vasoconstriction], in Radial Artery (PMID 14688690)
